Estrogen signalling pathway (a) is solid active instead, prolactin pathway (b) results are not in the group of the strongest expression level
Shedding light on cashmere goat hair follicle biology: from morphology analyses to transcriptomic landascape. Cristina Nocelli, et al. BMC Genomics. 2020;21:458. PMC7330943, F8

The estrogen signalling pathway (a) is solid active instead, prolactin pathway (b) results are not in the group of the strongest expression level

Text mining of the figure suggests these Homo sapiens genes: ADCY2, KRT28, KRT14, MMP2, RAF1, NRAS, SOS1, ATF2, TH, SOS2, KRT15, GALT, SOCS2, HSPA2, KRT27, PRLR, FOS, KRAS, HRAS, MCL1, CHUK, KRT39, MAPK13
